Pathway figure: Neuroepithelial cell-transforming 1 promotes cardiac fibrosis via the Wnt/Beta-catenin signaling pathway
Paper: PMC10520536
Possible Homo sapiens genes, matched automatically to the figure's text: GSK3B, CTNNB1, APC, SMAD2, NET1, SMAD3, COL1A1
